A lipid-related gene of Mus musculus (LIPID MAPS Proteome Database).

Disruption Phenotype: No visible phenotype; mice are viable, fertile and display no gross anatomical alterations, with the exception of reduced body weight and peripheral fat deposits. Mice are resistant to a high-fat diet-induced obesity. {ECO:0000269 PubMed:14585956}.
Function: Binds to an ERR-alpha response element (ERRE) containing a single consensus half-site, 5'-TNAAGGTCA-3'. Can bind to the medium-chain acyl coenzyme A dehydrogenase (MCAD) response element NRRE-1 and may act as an important regulator of MCAD promoter. Binds to the C1 region of the lactoferrin gene promoter. Requires dimerization and the coactivator, PGC-1A, for full activity. The ERRalpha/PGC1alpha complex is a regulator of energy metabolism. Induces the expression of PERM1 in the skeletal muscle (By similarity). {ECO:0000250}.
Induction: Activated by diethylstilbestrol (DES) and estradiol in the uterus.
Ptm: Phosphorylation on Ser-19 enhances sumoylation on Lys-14 increasing repression of transcriptional activity. {ECO:0000250}.
Ptm: Reversibly acetylated. Acetylation by PCAF/KAT2 at Lys-129, Lys-138, Lys-160 and Lys-162 and PCAF/KAT2 decreases transcriptional activity probably by inhibiting DNA-binding activity; deacetylation involves SIRT1 and HDAC8 and increases DNA-binding (By similarity). {ECO:0000250}.
Ptm: Sumoylated with SUMO2. Main site is Lys-14 which is enhanced by phosphorylation on Ser-19, cofactor activation, and by interaction with PIAS4. Sumoylation enhances repression of transcriptional activity, but has no effect on subcellular location nor on DNA binding (By similarity). {ECO:0000250}.
Similarity: Belongs to the nuclear hormone receptor family. NR3 subfamily. {ECO:0000305}.
Similarity: Contains 1 nuclear receptor DNA-binding domain. {ECO:0000255 PROSITE-ProRule:PRU00407}.
Subcellular Location: Nucleus {ECO:0000255 PROSITE- ProRule:PRU00407}.
Subunit: Binds DNA as a monomer or a homodimer. Interacts (via the AF2 domain) with coactivator PPARGC1A (via the L3 motif); the interaction greatly enhances transriptional activity of genes involved in energy metabolism. Interacts with PIAS4; the interaction enhances sumoylation (By similarity). {ECO:0000250}.
Tissue Specificity: Most highly expressed in kidney, heart, and brown adipocytes. Also found in utERus, cervix and vagina.
Reactome pathways: Nuclear Receptor transcription pathway; PPARA activates gene expression
GO function: DNA binding (IDA); RNA polymerase II core promoter proximal region sequence-specific DNA binding (IDA); RNA polymerase II core promoter proximal region sequence-specific DNA binding transcription factor activity involved in negative regulation of transcription (IDA); RNA polymerase II core promoter proximal region sequence-specific DNA binding transcription factor activity involved in positive regulation of transcription (IDA); sequence-specific DNA binding (ISS); sequence-specific DNA binding transcription factor activity (IDA); steroid binding (IEA); steroid hormone receptor activity (IEA); zinc ion binding (IEA)
GO process: cartilage development (IEA); negative regulation of transcription from RNA polymerase II promoter (IDA); positive regulation of transcription from RNA polymerase II promoter (IDA); regulation of cell proliferation (IEA); regulation of osteoblast differentiation (IEA); regulation of osteoclast differentiation (IEA); regulation of transcription, DNA-templated (ISS)
GO component: intercellular bridge (IEA); microtubule cytoskeleton (IEA); nucleolus (IEA); nucleus (IDA)
Domains: Nuclear hormone receptor, ligand-binding; Nuclear hormone receptor, ligand-binding, core; Oestrogen receptor/oestrogen-related receptor; Oestrogen-related receptor; Steroid hormone receptor; Zinc finger, NHR/GATA-type; Zinc finger, nuclear hormone receptor-type

Name of this entry: Esrra, estrogen related receptor, alpha (Mus musculus).